Curated chemical-gene interactions, Comparative Toxicogenomics Database
Organism: Bos taurus

The compound results in decreased expression of mRNA:
- IL10, IL23A, TGFB1 (PMID 26394380)

Effects on cell and tissue processes:
- the compound results in decreased positive regulation of cell population proliferation, in Macrophages, Cell Line (PMID 26394380)
- the compound results in decreased positive regulation of phagocytosis, in Macrophages, Cell Line (PMID 26394380)

Compound: Patulin (MeSH D010365)
